Pathway figure: Partial representation of the metabolic pathway for biosynthesis of steroids (Kegg map 00100)
Paper: Comparative 454 pyrosequencing of transcripts from two olive genotypes during fruit development. Fiammetta Alagna, et al. BMC Genomics. 2009;10:399-399. PMC2748093, F8

Caption: Partial representation of the metabolic pathway for biosynthesis of steroids (Kegg map 00100). Color codes for boxes are the same as in Figure 7.
